Left side:
- (15S)-hydroxy-(5Z,8Z,11Z,13E)-eicosatetraenoate [15(S)-HETE(1−)]: CHEBI:57409; formula C20H31O3, charge -1; SMILES CCCCC[C@H](O)/C=C/C=C\C/C=C\C/C=C\CCCC(=O)[O-]
- O2 [dioxygen]: CHEBI:15379; formula O2, charge 0; SMILES O=O
Right side:
- (5S)-hydroperoxy-(15S)-hydroxy-(6E,8Z,11Z,13E)-eicosatetraenoate [(5S,15S)-5-hydroperoxy-15-HETE(1−)]: CHEBI:131564; formula C20H31O5, charge -1; SMILES CCCCC[C@H](O)/C=C/C=C\C/C=C\C=C\[C@H](CCCC(=O)[O-])OO
Reaction SMILES (left to right): CCCCC[C@H](O)/C=C/C=C\C/C=C\C/C=C\CCCC(=O)[O-].O=O>>CCCCC[C@H](O)/C=C/C=C\C/C=C\C=C\[C@H](CCCC(=O)[O-])OO
Status: approved, chemically balanced.

Enzymes curated in Swiss-Prot (4 proteins, 4 organisms):
- Homo sapiens (Human): ALOX5, Polyunsaturated fatty acid 5-lipoxygenase (P09917; physiological direction left-to-right; experimental; PMID:31664810, PMID:8615788)
- Mesocricetus auratus (Golden hamster): ALOX5, Polyunsaturated fatty acid 5-lipoxygenase (P51399; physiological direction left-to-right; by similarity)
- Mus musculus (Mouse): Alox5, Polyunsaturated fatty acid 5-lipoxygenase (P48999; physiological direction left-to-right; by similarity)
- Rattus norvegicus (Rat): Alox5, Polyunsaturated fatty acid 5-lipoxygenase (P12527; physiological direction left-to-right; by similarity)

Literature: PMID:31664810, PMID:8615788

These participants make up RHEA:48624: (15S)-hydroxy-(5Z,8Z,11Z,13E)-eicosatetraenoate + O2 = (5S)-hydroperoxy-(15S)-hydroxy-(6E,8Z,11Z,13E)-eicosatetraenoate
